MNXR174895: ATP phosphohydrolase (polar-amino-acid-importing)

Reaction: H(+) [side 1] + ADP [side 1] + L-tyrosine [side 1] + phosphate [side 1] = ATP [side 1] + L-tyrosine [side 2] + H2O [side 1]
Mass and charge balanced. Transport between compartments.
Compounds:
- H(+) (MNXM1; mnx:PROTON), H, charge 1, SMILES [H+]
- ADP (MNXM40333; chebi:456216), C10H12N5O10P2, charge -3, SMILES NC1=NC=NC2=C1N=CN2[C@@H]1O[C@H](COP(=O)([O-])OP(=O)([O-])[O-])[C@@H](O)[C@H]1O
- L-tyrosine (MNXM76; chebi:58315), C9H11NO3, charge 0, SMILES [NH3+][C@@H](CC1=CC=C(O)C=C1)C(=O)[O-]
- phosphate (MNXM9; chebi:43474), HO4P, charge -2, SMILES [H]OP(=O)([O-])[O-]
- ATP (MNXM3; chebi:30616), C10H12N5O13P3, charge -4, SMILES NC1=NC=NC2=C1N=CN2[C@@H]1O[C@H](COP(=O)([O-])OP(=O)([O-])OP(=O)([O-])[O-])[C@@H](O)[C@H]1O
- H2O (WATER; mnx:WATER), H2O, charge 0, SMILES [H]O[H]
EC numbers: 3.6.3.21 (Transferred entry: 7.4.2.1); 7.4.2.13 (ABC-type tyrosine transporter)

The same reaction in each source database:
- BiGG TYRabc: ADP C10H12N5O10P2 [cytosol] + H+ [cytosol] + Phosphate [cytosol] + L-Tyrosine [cytosol] = ATP C10H12N5O13P3 [cytosol] + H2O H2O [cytosol] + L-Tyrosine [extracellular]
- MetaCyc TRANS-RXN-390: ATP [inside] + H2O [inside] + L-tyrosine [outside] => ADP [inside] + phosphate [inside] + L-tyrosine [inside] + H+ [inside]
- ModelSEED rxn18579 (ATP phosphohydrolase (polar-amino-acid-importing); 3.6.3.21-RXN.ce.metaexp.TYR_TYR; histidine permease; polar-amino-acid-transporting ATPase): H2O [inside] + ATP [inside] + L-Tyrosine [outside] = ADP [inside] + Phosphate [inside] + H+ [inside] + L-Tyrosine [inside]
